# MBD1
Type: protein
Organism: Homo sapiens
Identifier: Q9UIS9
Protein name: Methyl-CpG-binding domain protein 1

Curated causal relations that act on it:
1. DMTF1 (Cyclin-D-binding Myb-like transcription factor 1) increases the expression of MBD1 by transcriptional regulation (indirect).
  Evidence (PMID 19816943; Mus musculus, C-10 cell): Notably, amphiregulin (Areg), thrombospondin-1 (Tsp-1), JunB, Egr1, adrenomedullin (Adm), Bcl-3 and methyl-CpG binding domain protein 1 (Mbd1) were downregulated in the lungs from Dmp1-null mice while Gas1 and Ect2 genes were upregulated.